Pseudomonas aeruginosa PA14 (BioModels MODEL2205090001): Polyketide sugar unit biosynthesis
Organism: Pseudomonas aeruginosa UCBPP-PA14
4 reactions and 5 genes.
The model assigns no subsystems; reactions are grouped by the KEGG pathway of their KEGG reaction, so a group may be only a fragment of its pathway.

1. Glucose-1-phosphate thymidylyltransferase, EC 2.7.7.24
   DTTP + D-Glucose 1-phosphate + H+ -> DTDPglucose + Diphosphate  (cytosol)
   Genes: PA14_68200

2. DTDPglucose 4,6-dehydratase, EC 4.2.1.46
   DTDPglucose -> DTDP-4-dehydro-6-deoxy-D-glucose + H2O  (cytosol)
   Genes: PA14_68170

3. DTDP-4-dehydrorhamnose 3,5-epimerase, EC 5.1.3.13
   DTDP-4-dehydro-6-deoxy-D-glucose -> DTDP-4-dehydro-6-deoxy-L-mannose  (cytosol)
   Genes: PA14_68210

4. DTDP-4-dehydrorhamnose reductase, EC 1.1.1.133
   DTDP-4-dehydro-6-deoxy-L-mannose + H+ + NADPH -> DTDP-L-rhamnose + NADP+  (cytosol)
   Genes: PA14_68190 or PA14_11250

Genes: PA14_68170, PA14_68200, PA14_68210, PA14_68190, PA14_11250